Possible Homo sapiens genes, matched automatically to the figure's text: IGF1, MTOR

Caption: Panel A shows the pathway of HMB synthesis from Leucine. The first reaction is the reversible transamination of leucine to α-KIC by BCAA-aminotransferase. This reaction primarily occurs in skeletal muscle. The second reaction, that occurs primarily in the liver, is the is the metabolization of α-KIC by the cytosolic enzyme α-KIC-dioxygenase to produce HMB; panel B shows the mechanisms of action of HMB. HMB increases the protein synthesis via mTOR and by stimulating the production of IGF-1, and reduces the proteolysis through the inhibition of the ubiquitine-proteasome system. HMB also increases the proliferation of satellite cells by the stimulation of MRFs; HMB: Beta-hydroxy-beta-methylbutyrate; α-KIC: alpha-keto-isocaproic acid; BCAA: branched chain amino acids; mTOR: mammalian target of rapamycin; MRFs: Myogenic regulatory factors; IGF-1: insulin-like growth factor 1.
Paper: The Effect of 12 Weeks of β-Hydroxy-β-Methyl-Butyrate Supplementation after Liver Transplantation: A Pilot Randomized Controlled Study. Barbara Lattanzi, et al. Nutrients. 2019 Sep;11(9):2259. PMC6769827, Figure 1
Pathway figure: Panel A shows the pathway of HMB synthesis from Leucine
